MNXR117784: RXN-12874.c

Reaction: 4-O-oxalyl-L-threonate (MNXM10231) + H2O (WATER) = L-threonate (MNXM1364438) + H(+) (MNXM1) + oxalate (MNXM291)
Mass and charge balanced.
Compounds:
- 4-O-oxalyl-L-threonate (MNXM10231; metacycM:CPD-13911), C6H6O8, charge -2, SMILES O=C([O-])C(=O)OCC(O)C(O)C(=O)[O-]
- H2O (WATER; mnx:WATER), H2O, charge 0, SMILES [H]O[H]
- L-threonate (MNXM1364438; chebi:57561), C4H7O5, charge -1, SMILES O=C([O-])[C@H](O)[C@@H](O)CO
- H(+) (MNXM1; mnx:PROTON), H, charge 1, SMILES [H+]
- oxalate (MNXM291; chebi:30623), C2O4, charge -2, SMILES O=C([O-])C(=O)[O-]

The same reaction in each source database:
- MetaCyc RXN-12874: 4-O-oxalyl-L-threonate + H2O => L-threonate + oxalate + H+
- ModelSEED rxn23222 (RXN-12874.c): H2O + 4-O-oxalyl-L-threonate = H+ + Oxalate + Threonate
- ModelSEED rxn23223 (RXN-12874.e): H2O + 4-O-oxalyl-L-threonate = H+ + Oxalate + Threonate
